MNXR150091: beta-carotene:acceptor oxidoreductase/methyltranferase (phi-ring forming)

Reaction: 2 Reduced acceptor (MNXM1102419) + beta-Isorenieratene (MNXM7128) = all-trans-beta-carotene (MNXM1108250) + 2 Acceptor (MNXM8975)
Not balanced or not checked.
Compounds:
- Reduced acceptor (MNXM1102419; keggC:C00030)
- beta-Isorenieratene (MNXM7128; chebi:80461), C40H52, charge 0, SMILES CC1=CC=C(C)C(/C=C/C(C)=C/C=C/C(C)=C/C=C/C=C(C)/C=C/C=C(C)/C=C/C2=C(C)CCCC2(C)C)=C1C
- all-trans-beta-carotene (MNXM1108250; chebi:17579), C40H56, charge 0, SMILES CC1=C(/C=C/C(C)=C/C=C/C(C)=C/C=C/C=C(C)/C=C/C=C(C)/C=C/C2=C(C)CCCC2(C)C)C(C)(C)CCC1
- Acceptor (MNXM8975; keggC:C00028)
EC numbers: 1.3.99.39 (carotenoid phi-ring synthase)

The same reaction in each source database:
- KEGG R07857 (beta-carotene:acceptor oxidoreductase/methyltranferase (phi-ring forming)): beta-Carotene + 2 Acceptor <=> beta-Isorenieratene + 2 Reduced acceptor
